A biochemical reaction

[Equation]
Acetyl phosphate + L-Lysine <=> Orthophosphate + N6-Acetyl-L-lysine

[Compounds]
  Orthophosphate (C00009, H3PO4)
  L-Lysine (C00047, C6H14N2O2)
  Acetyl phosphate (C00227, C2H5O5P)
  N6-Acetyl-L-lysine (C02727, C8H16N2O3)

[Substrate-product pairs]
  L-Lysine / N6-Acetyl-L-lysine (RC00096)

[Pathways]
  Lysine degradation (map00310)
  Metabolic pathways (map01100)

The reaction described above: acetyl-phosphate:L-lysine N6-acetyltransferase
KEGG reaction R01620

[Enzymes]
  lysine N-acetyltransferase (EC 2.3.1.32)

[Orthologs]
  acetyl-CoA:lysine N6-acetyltransferase (LYC1, K18854)

[Cross-references]
  RHEA: 14420
